methylphoracetophenone (cpd25772) in ModelSEED biochemistry

formula C9H10O4, charge 0, mass 182.0; SMILES CC(=O)c1c(O)cc(O)c(C)c1O; InChIKey HMKDVYBWQMUYGA-UHFFFAOYSA-N

MetaCyc CPD-9638

Consumed in:
- methylphoracetophenone => Malonyl-CoA (rxn25377)
- 2 methylphoracetophenone <=> 4 H+ + 2-acetyl-4-(3-acetyl-2,4,6-trihydroxy-5-methylphenyl)-3,5-dihydroxy-4-methylcyclohexa-2,5-dien-1-one (rxn25378)